TPT1: innate immunity interactions
Curated in InnateDB. Organism: Homo sapiens.

- APP physically associates with TPT1 (physical association). protein array, PMID 21832049
- CDK2 physically associates with TPT1 (physical association). coimmunoprecipitation, embryonic stem cell line, PMID 21319273
- TPT1 and SNX6 physically associate with ATP1A1 (physical association). anti bait coimmunoprecipitation, epithelial cell, cervical cancer cell line, PMID 16730713
- TPT1 physically associates with EEF1A1 (physical association). anti bait coimmunoprecipitation, epithelial cell, cervical cancer cell line, PMID 14623968
- TPT1 physically associates with EEF1B2 (physical association). anti bait coimmunoprecipitation, epithelial cell, cervical cancer cell line, PMID 14623968